MNXR157839: Transport of GluThr, Extracellular

Reaction: PMF [side 1] + Glutamyl-Threonine [side 1] = PMF [side 2] + Glutamyl-Threonine [side 2]
Mass and charge balanced. Transport between compartments.

The same reaction in each source database:
- BiGG GLUTHRt (Transport of GluThr, Extracellular): H+ [cytosol] + Glutamyl-Threonine [cytosol] = H+ [extracellular] + Glutamyl-Threonine [extracellular]
- VMH GLUTHRt: h [extracellular] + Glutamyl-Threonine [extracellular] => h [cytosol] + Glutamyl-Threonine [cytosol]
